# fucose degradation locus of Streptococcus pneumoniae (PUL0245)

Experimentally studied polysaccharide utilization locus (dbCAN-PUL).
Substrate: fucose
Direction: degradation
Organism: Streptococcus pneumoniae
Genome: AE005672.3, 2072292-2085657
Loci: SP_2158-SP_2168
Evidence: enzyme activity assay, gene deletion mutant and growth assay, Western Blot
PMID: 24333485
CAZyme families: GH95,GH98|CBM47|CBM47|CBM47
Paper: Structural and functional analysis of fucose-processing enzymes from Streptococcus pneumoniae. 24333485, J Mol Biol. 2014 Apr 3;426(7):1469-82. doi: 10.1016/j.jmb.2013.12.006. Epub 2013 Dec 12.

Fucose metabolism pathways are present in many bacterial species and typically contain the central fucose-processing enzymes fucose isomerase (FcsI), fuculose kinase (FcsK), and fuculose-1-phosphate aldolase (FcsA). Fucose initially undergoes isomerization by FcsI producing fuculose, which is then phosphorylated by FcsK. FcsA cleaves the fuculose-1-phosphate product into lactaldehyde and dihydroxyacetone phosphate, which can be incorporated into central metabolism allowing the bacterium to use fucose as an energy source. Streptococcus pneumoniae has fucose-processing operons containing homologs of FcsI, FcsK, and FcsA; however, this bacterium appears unable to utilize fucose as an energy source. To investigate this contradiction, we performed biochemical and structural studies of the S. pneumoniae fucose-processing enzymes SpFcsI, SpFcsK, and SpFcsA. These enzymes are demonstrated to act in a sequential manner to ultimately produce dihydroxyacetone phosphate and have structural features entirely consistent with their observed biochemical activities. Analogous to the regulation of the Escherichia coli fucose utilization operon, fuculose-1-phosphate appears to act as an inducing molecule for activation of the S. pneumoniae fucose operon. Despite our evidence that S. pneumoniae appears to have the appropriate regulatory and biochemical machinery for fucose metabolism, we confirmed the inability of the S. pneumoniae TIGR4 strain to grow on fucose or on the H-disaccharide, which is the probable substrate of the transporter for the pathway. On the basis of these observations, we postulate that the S. pneumoniae fucose-processing pathway has a non-metabolic role in the interaction of this bacterium with its human host.

Genes in order:

SP_2158 (fucI), 1-1767 (-): L-fucose isomerase
SP_2159, 1850-4966 (-): CAZyme, GH98 + CBM47 + CBM47 + CBM47
SP_2160, 4976-7270 (-): CAZyme, GH95
SP_2161, 7329-8129 (-): transporter, TC 4.A.6.1.9
SP_2162, 8126-8899 (-): transporter, TC 4.A.6.1.9
SP_2163, 8924-9394 (-): transporter, TC 4.A.6.1.9
SP_2164, 9385-9816 (-): transporter, TC 4.A.6.1.9
SP_2165 (fucU), 9806-10249 (-): fucose operon FucU protein
SP_2166 (fucA), 10261-10899 (-): L-fuculose phosphate aldolase
SP_2167, 11014-12417 (-): putative L-fuculose kinase fucK
SP_2168, 12593-13366 (+): transcription factor, HTH_DeoR,DBD-SUPERFAMILY + 0043758